A drug

## Properties
- Formula: C22H21F4N5O3
- Exact mass: 479.1581
- Mol weight: 479.43

## Efficacy
- Antineoplastic, Bruton's tyrosine kinase inhibitor

## Diseases
- Mantle cell lymphoma
- Chronic lymphocytic leukemia/ small lymphocytic lymphoma

## Targets
- BTK

## Pathways of the targets
- Platelet activation (hsa04611)
- B cell receptor signaling pathway (hsa04662)

## Metabolism
- Enzyme: CYP3A4

## Interactions
- CYP inhibition: CYP2C8, CYP2C19, CYP3A
- Transporter inhibition: ABCB1, ABCG2

## Class
- Antineoplastic
- DG01918  Tyrosine kinase inhibitor
- DG02022  BTK inhibitor
- Metabolizing enzyme substrate
- DG01633  CYP3A/CYP3A4 substrate
- DG02913  CYP3A4 substrate
- Metabolizing enzyme inhibitor
- DG01641  CYP2C8 inhibitor
- DG01933  CYP2C19 inhibitor
- DG02852  CYP3A/CYP3A4 inhibitor
- Transporter inhibitor
- DG01622  ABCB1 inhibitor
- DG02862  ABCG2 inhibitor

The drug described above: Pirtobrutinib (JAN/USAN)
KEGG drug D12050
Also called: Jaypirca (TN)

## Classification
- Anatomical Therapeutic Chemical (ATC) classification > L ANTINEOPLASTIC AND IMMUNOMODULATING AGENTS > L01 ANTINEOPLASTIC AGENTS > L01E PROTEIN KINASE INHIBITORS > L01EL Bruton's tyrosine kinase (BTK) inhibitors > L01EL05 Pirtobrutinib
- USP drug classification > Antineoplastics > Molecular Target Inhibitors > Bruton Tyrosine Kinase Inhibitors > Pirtobrutinib
- Therapeutic category of drugs in Japan > 4  Agents affecting cellular function > 42  Antineoplastics > 429  Miscellaneous > 4291  Other Antitumors
- Drug groups > Antineoplastic > DG01918  Tyrosine kinase inhibitor > DG02022  BTK inhibitor
- Drug groups > Metabolizing enzyme substrate > DG01633  CYP3A/CYP3A4 substrate > DG02913  CYP3A4 substrate
- Drug groups > Metabolizing enzyme inhibitor > DG01641  CYP2C8 inhibitor
- Drug groups > Metabolizing enzyme inhibitor > DG01933  CYP2C19 inhibitor
- Drug groups > Metabolizing enzyme inhibitor > DG02852  CYP3A/CYP3A4 inhibitor
- Drug groups > Transporter inhibitor > DG01622  ABCB1 inhibitor
- Drug groups > Transporter inhibitor > DG02862  ABCG2 inhibitor
- Drug classes > Antineoplastic > DG02022  BTK inhibitor
- Target-based classification of drugs > Protein kinases > Non-receptor tyrosine kinases > TEC family > BTK
- New drug approvals in the USA [br08319.html] > New molecular entities and new therapeutic biological products
- New drug approvals in Europe [br08329.html] > European public assessment reports (EPAR) authorised medicine
- New drug approvals in Japan [br08318.html] > Drugs with new active ingredients
- New drug approvals in the USA, Europe and Japan [br08328.html] > Approval dates by FDA, EMA and PMDA
- Drug metabolizing enzymes and transporters [br08309.html] > Drug metabolizing enzymes
- Drug metabolizing enzymes and transporters [br08309.html] > Drug transporters

## Comment
- Therapeutic category: 4291
- ATC code: L01EL05
- Product: D12050<JP/US>

## Cross-references
- CAS: 2101700-15-4
- PubChem: 497620463
